MIBiG BGC0000831: violacein

Organism: Duganella sp. B2 (NCBI taxon 445969)
Biosynthetic class: other ('Alkaloid')
Locus: GQ266676.1
Annotation: completeness unknown, quality questionable.

Compounds
- violacein: C20H13N3O3, 343.0957 Da; SMILES C1=CC=C2C(=C1)/C(=C\3/C=C(NC3=O)C4=CNC5=C4C=C(C=C5)O)/C(=O)N2; database ids pubchem:9928039

Genes, in cluster order
- vioA (ACT67682.1): tryptophan 2-monooxygenase. predicted role: biosynthetic, additional; domains DAO
- vioB (ACT67683.1): polyketide synthase. predicted role: biosynthetic; domains indsynth
- vioC (ACT67684.1): VioC. predicted role: biosynthetic, additional; domains Pyr_redox_2, DAO
- vioD (ACT67685.1): VioD
- vioE (ACT67686.1): VioE

References: PMID 22391969